One subsystem of Konduru2020 - Genome-scale metabolic reconstruction and in silico analysis of rice leaf blight pathogen, Xanthomonas oryzae (BioModels MODEL1912100001), a genome-scale metabolic model of Xanthomonas oryzae: 7 reactions and 8 genes.

reaction | equation | compartment | EC | gene rule | PMID
Ethanolamine ammonia-lyase | Ethanolamine -> Acetaldehyde + H+ + Ammonia | cytosol or cell or cytosol | 4.3.1.7 | XOO2685 | -
Glycerophosphodiester phosphodiesterase (Glycerophosphocholine) | sn-Glycero-3-phosphocholine + H2O -> Choline + Glycerol 3-phosphate + H+ | cytosol or cell or cytosol | 3.1.4.46 | XOO0902 or XOO1018 or XOO4628 | -
Glycerol-3-phosphate dehydrogenase (NAD) | Glycerol 3-phosphate + NAD+ <-> Dihydroxyacetone phosphate + H+ + NADH | cytosol or cell or cytosol | 1.1.1.94 | XOO4198 | -
CDGGGPP3 | CDP-2,3-digeranylgeranyl-sn-glycerol + Glycerol 3-phosphate <-> CMP + 2,3-di-O-geranyl-sn-glycerol-1-phospho-3'-sn-glycerol phosphate | cytosol or cell or cytosol | 2.7.8.5 | XOO2291 | -
CDP-diacylglycerol synthetase (C16:0, C19:0) | CTP + H+ + 0.00272 phosphatidate (E.coli) -> cdp diacylglycerol + Diphosphate | cytosol or cell or cytosol | 2.7.7.41 | XOO1971 | -
Phosphatidylglycerol phosphate phosphatase (Ecoli) | H2O + 2 H+ + 0.02 Phosphatidylglycerophosphate (Ecoli) -> 0.02 Phosphatidylglycerol (Ecoli) + Phosphate | cytosol or cell or cytosol | 3.1.3.27 | XOO2230 | -
Phosphatidylserine decarboxylase (Ecoli) | 2 H+ + 0.02 phosphatidylserine (Ecoli) -> CO2 + 0.02 Phosphatidylethanolamine (ecoli) | cytosol or cell or cytosol | 4.1.1.65 | - | -

Subsystem: Glycerophospholipid metabolism